Organism: Synechococcus sp. (strain CC9902)

Sub-pathway: chorismate from D-erythrose 4-phosphate and phosphoenolpyruvate
Step 3 of 7: 3-dehydroquinate dehydratase, gene aroQ (Syncc9902_1833), UniProt Q3AWG6, EC 4.2.1.10
  3-dehydroquinate = 3-dehydroshikimate + H2O [RHEA:21096]
  Function: Catalyzes a trans-dehydration via an enolate intermediate.
  Evidence for the pathway: by sequence model
Step 5 of 7: Shikimate kinase, gene aroK (Syncc9902_0346), UniProt Q3B009, EC 2.7.1.71
  shikimate + ATP = 3-phosphoshikimate + ADP + H(+) [RHEA:13121]
  Cofactors: Mg(2+)
  Location: Cytoplasm
  Evidence for the pathway: by sequence model
Step 6 of 7: 3-phosphoshikimate 1-carboxyvinyltransferase, gene aroA (Syncc9902_1326), UniProt Q3AXB7, EC 2.5.1.19
  3-phosphoshikimate + phosphoenolpyruvate => 5-O-(1-carboxyvinyl)-3-phosphoshikimate + phosphate [RHEA:21256]
  Location: Cytoplasm
  Function: Catalyzes the transfer of the enolpyruvyl moiety of phosphoenolpyruvate (PEP) to the 5-hydroxyl of shikimate-3-phosphate (S3P) to produce enolpyruvyl shikimate-3-phosphate and inorganic phosphate.
  Evidence for the pathway: by sequence model
Step 7 of 7: Chorismate synthase, gene aroC (Syncc9902_2040), UniProt Q3AUR6, EC 4.2.3.5
  5-O-(1-carboxyvinyl)-3-phosphoshikimate = chorismate + phosphate [RHEA:21020]
  Cofactors: FMNH2
  Evidence for the pathway: by sequence model

Pathway: chorismate biosynthesis (metabolic intermediate biosynthesis) in Synechococcus sp. (strain CC9902).
